Organism: Homo sapiens

Regulation collected from pathway and interaction resources:
NR5A1 (Steroidogenic factor 1) induces transcription of [this gene product] [ARACNe-GTEx, ExTRI, KEGG, KEGG-MEDICUS, TFactS, TRRUST, DoRothEA confidence A; PMID 11014212, 11932209, 12915995, 14645496, 22079243]
ATF1 (Cyclic AMP-dependent transcription factor ATF-1) induces transcription of [this gene product] [RegNetwork, TRED, TRRUST, DoRothEA confidence A; PMID 11014212, 11196473]
ATF2 (Cyclic AMP-dependent transcription factor ATF-2) induces transcription of [this gene product] [KEGG, RegNetwork, TRED, TRRUST, DoRothEA confidence A; PMID 11014212, 11196473]
FOSB+JUN complex induces transcription of [this gene product] [ExTRI, NTNU.Curated; PMID 7565753, 9746364]
FOSB+JUNB complex induces transcription of [this gene product] [ExTRI, NTNU.Curated; PMID 7565753, 9746364]
FOSB+JUND complex induces transcription of [this gene product] [ExTRI, NTNU.Curated; PMID 7565753, 9746364]
FOSL1+JUN complex induces transcription of [this gene product] [ExTRI, NTNU.Curated; PMID 7565753, 9746364]
FOSL1+JUNB complex induces transcription of [this gene product] [ExTRI, NTNU.Curated; PMID 7565753, 9746364]
FOSL1+JUND complex induces transcription of [this gene product] [ExTRI, NTNU.Curated; PMID 7565753, 9746364]
FOSL2+JUN complex induces transcription of [this gene product] [ExTRI, NTNU.Curated; PMID 7565753, 9746364]
FOSL2+JUNB complex induces transcription of [this gene product] [ExTRI, NTNU.Curated; PMID 7565753, 9746364]
FOSL2+JUND complex induces transcription of [this gene product] [ExTRI, NTNU.Curated; PMID 7565753, 9746364]
FOS+JUN complex induces transcription of [this gene product] [ExTRI, NTNU.Curated; PMID 7565753, 9746364]
FOS+JUNB complex induces transcription of [this gene product] [ExTRI, NTNU.Curated; PMID 7565753, 9746364]
FOS+JUND complex induces transcription of [this gene product] [ExTRI, NTNU.Curated; PMID 7565753, 9746364]
JUN complex induces transcription of [this gene product] [ExTRI, NTNU.Curated; PMID 7565753, 9746364]
JUNB complex induces transcription of [this gene product] [ExTRI, NTNU.Curated; PMID 7565753, 9746364]
JUNB+JUND complex induces transcription of [this gene product] [ExTRI, NTNU.Curated; PMID 7565753, 9746364]
JUND complex induces transcription of [this gene product] [ExTRI, NTNU.Curated; PMID 7565753, 9746364]
JUN+JUNB complex induces transcription of [this gene product] [ExTRI, NTNU.Curated; PMID 7565753, 9746364]
JUN+JUND complex induces transcription of [this gene product] [ExTRI, NTNU.Curated; PMID 7565753, 9746364]
REST (RE1-silencing transcription factor) represses transcription of [this gene product] [ExTRI, NTNU.Curated, PAZAR, TFactS; PMID 19342457, 8790425]
CREB1 (Cyclic AMP-responsive element-binding protein 1) induces transcription of [this gene product] [KEGG, RegNetwork, TRED, TRRUST, DoRothEA confidence A; PMID 11196473]
FOSL2 (Fos-related antigen 2) induces transcription of [this gene product] [NTNU.Curated; PMID 9746364]
NR5A2 (Nuclear receptor subfamily 5 group A member 2) induces transcription of [this gene product] [DoRothEA-A, HTRI, HTRIdb, SIGNOR, TRRUST, DoRothEA confidence A; PMID 11564608]
Binding partners, no direction known: CREB3 [KEGG]; NR4A1 [KEGG]; PBX1 [KEGG]; SF1 [KEGG]; SP1 [KEGG]; TAS1R3 [KEGG]

Intercellular roles and location: intracellular, receptor

Target: CYP11B1
Identifier: P15538
Protein name: Cytochrome P450 11B1, mitochondrial